Organism: Saccharomyces cerevisiae S288C
Location: Membrane; Multi-pass membrane protein
General function: Involved in nucleobase transmembrane transporter activity
Specific function: Transport of allantoin

## Metabolites
Allantoin

## Gene Ontology
Component: cell part; membrane
Function: transmembrane transporter activity; substrate-specific transmembrane transporter activity; nucleobase, nucleoside, nucleotide and nucleic acid transmembrane transporter activity; nucleobase transmembrane transporter activity; transporter activity
Process: transmembrane transport; establishment of localization; transport; nucleobase, nucleoside, nucleotide and nucleic acid transport

## References
PMID 1293888, PMID 9169870, PMID 16847258

Protein: Allantoin permease (DAL4, YIR028W, UniProt Q04895); also called Allantoin transport protein